Pathway: L-arginine biosynthesis
Organism: Listeria innocua serovar 6a (strain ATCC BAA-680 / CLIP 11262)

Class: Amino-acid biosynthesis

Regulator: Arginine repressor, gene argR (lin1404), UniProt Q92BY8
  Location: Cytoplasm
  Function: Regulates arginine biosynthesis genes.

Sub-pathway: L-ornithine and N-acetyl-L-glutamate from L-glutamate and N(2)-acetyl-L-ornithine (cyclic)
Step 1 of 1: Arginine biosynthesis bifunctional protein ArgJ, gene argJ (lin1632), UniProt Q92BB8, EC 2.3.1.35, 2.3.1.1
  N(2)-acetyl-L-ornithine + L-glutamate = N-acetyl-L-glutamate + L-ornithine [RHEA:15349]
  L-glutamate + acetyl-CoA = N-acetyl-L-glutamate + CoA + H(+) [RHEA:24292]
  Location: Cytoplasm
  Function: Catalyzes two activities which are involved in the cyclic version of arginine biosynthesis: the synthesis of N-acetylglutamate from glutamate and acetyl-CoA as the acetyl donor, and of ornithine by transacetylation between N(2)-acetylornithine and glutamate.
  Evidence for the pathway: by sequence model

Sub-pathway: N(2)-acetyl-L-ornithine from L-glutamate
Step 1 of 4: Arginine biosynthesis bifunctional protein ArgJ, gene argJ (lin1632), UniProt Q92BB8, EC 2.3.1.35, 2.3.1.1
  N(2)-acetyl-L-ornithine + L-glutamate = N-acetyl-L-glutamate + L-ornithine [RHEA:15349]
  L-glutamate + acetyl-CoA = N-acetyl-L-glutamate + CoA + H(+) [RHEA:24292]
  Location: Cytoplasm
  Evidence for the pathway: by sequence model
Step 2 of 4: Acetylglutamate kinase, gene argB (lin1631), UniProt Q92BB9, EC 2.7.2.8
  N-acetyl-L-glutamate + ATP = N-acetyl-L-glutamyl 5-phosphate + ADP [RHEA:14629]
  Location: Cytoplasm
  Evidence for the pathway: by sequence model
Step 3 of 4: N-acetyl-gamma-glutamyl-phosphate reductase, gene argC (lin1633), UniProt Q92BB7, EC 1.2.1.38
  N-acetyl-L-glutamate 5-semialdehyde + phosphate + NADP(+) = N-acetyl-L-glutamyl 5-phosphate + NADPH + H(+) [RHEA:21588]
  Location: Cytoplasm
  Evidence for the pathway: by sequence model
Step 4 of 4: Acetylornithine aminotransferase, gene argD (lin1630), UniProt Q92BC0, EC 2.6.1.11
  N(2)-acetyl-L-ornithine + 2-oxoglutarate = N-acetyl-L-glutamate 5-semialdehyde + L-glutamate [RHEA:18049]
  Cofactors: pyridoxal 5'-phosphate
  Location: Cytoplasm
  Evidence for the pathway: by sequence model

Sub-pathway: carbamoyl phosphate from bicarbonate
Step 1 of 1: Carbamoyl phosphate synthase small chain, gene carA (lin1950), UniProt Q92AH2, EC 6.3.5.5
  hydrogencarbonate + L-glutamine + 2 ATP + H2O = carbamoyl phosphate + L-glutamate + 2 ADP + phosphate + 2 H(+) [RHEA:18633]
  L-glutamine + H2O = L-glutamate + NH4(+) [RHEA:15889]
  Function: Small subunit of the glutamine-dependent carbamoyl phosphate synthetase (CPSase). CPSase catalyzes the formation of carbamoyl phosphate from the ammonia moiety of glutamine, carbonate, and phosphate donated by ATP, constituting the first step of 2 biosynthetic pathways, one leading to arginine and/or urea and the other to pyrimidine nucleotides. The small subunit (glutamine amidotransferase) binds and cleaves glutamine to supply the large subunit with the substrate ammonia.
  Evidence for the pathway: by sequence model
Step 1 of 1: Carbamoyl phosphate synthase large chain, gene carB (lin1949), UniProt Q92AH3, EC 6.3.4.16, 6.3.5.5
  hydrogencarbonate + L-glutamine + 2 ATP + H2O = carbamoyl phosphate + L-glutamate + 2 ADP + phosphate + 2 H(+) [RHEA:18633]
  hydrogencarbonate + NH4(+) + 2 ATP = carbamoyl phosphate + 2 ADP + phosphate + 2 H(+) [RHEA:18029]
  Cofactors: Mg(2+), Mn(2+)
  Function: Large subunit of the glutamine-dependent carbamoyl phosphate synthetase (CPSase). CPSase catalyzes the formation of carbamoyl phosphate from the ammonia moiety of glutamine, carbonate, and phosphate donated by ATP, constituting the first step of 2 biosynthetic pathways, one leading to arginine and/or urea and the other to pyrimidine nucleotides. The large subunit (synthetase) binds the substrates ammonia (free or transferred from glutamine from the small subunit), hydrogencarbonate and ATP and carries out an ATP-coupled ligase reaction, activating hydrogencarbonate by forming carboxy phosphate which reacts with ammonia to form carbamoyl phosphate.
  Evidence for the pathway: by sequence model

Sub-pathway: L-arginine from L-ornithine and carbamoyl phosphate
Step 1 of 3: Ornithine carbamoyltransferase, gene argF (lin1629), UniProt Q92BC1, EC 2.1.3.3
  carbamoyl phosphate + L-ornithine = L-citrulline + phosphate + H(+) [RHEA:19513]
  Location: Cytoplasm
  Evidence for the pathway: by sequence model
Step 2 of 3: Argininosuccinate synthase, gene argG (lin2195), UniProt Q929S9, EC 6.3.4.5
  L-citrulline + L-aspartate + ATP = 2-(N(omega)-L-arginino)succinate + AMP + diphosphate + H(+) [RHEA:10932]
  Location: Cytoplasm
  Evidence for the pathway: by sequence model
Step 3 of 3: Argininosuccinate lyase, gene argH (lin2196), UniProt Q929S8, EC 4.3.2.1
  2-(N(omega)-L-arginino)succinate = fumarate + L-arginine [RHEA:24020]
  Location: Cytoplasm
  Evidence for the pathway: by sequence model
